# ER-alpha-GRIP1-c-Jun complex

Organism: Homo sapiens

## Subunits
Estrogen receptor (ESR1, UniProt P03372). Nuclear hormone receptor. The steroid hormones and their receptors are involved in the regulation of eukaryotic gene expression and affect cellular proliferation and differentiation in target tissues. Can activate the transcriptional activity of TFF1
Glutamate receptor-interacting protein 1 (GRIP1, UniProt Q9Y3R0). May play a role as a localized scaffold for the assembly of a multiprotein signaling complex and as mediator of the trafficking of its binding partners at specific subcellular location in neurons.
Transcription factor AP-1 (JUN, UniProt P05412). Transcription factor that recognizes and binds to the enhancer heptamer motif 5'-TGA[CG]TCA-3'. Promotes activity of NR5A1 when phosphorylated by HIPK3 leading to increased steroidogenic gene expression upon cAMP signaling pathway stimulation. Involved in activated KRAS-mediated transcriptional activation of USP28 in colorectal cancer (CRC) cells (PubMed:24623306). Binds to the USP28 promoter in colorectal cancer (CRC) cells (PubMed:24623306).